5,6,7,8-tetrahydromethanopterin biosynthesis: steps and enzymes across species

Class: Cofactor biosynthesis. Curated in 38 organisms.

Members:
- GTP cyclohydrolase MptA (EC 3.5.4.39), 36 proteins: GTP + H2O = 7,8-dihydroneopterin 2',3'-cyclic phosphate + formate + diphosphate + H(+)
- Beta-ribofuranosylphenol 5'-phosphate synthase (EC 2.4.2.54), 3 proteins: 5-phospho-alpha-D-ribose 1-diphosphate + 4-hydroxybenzoate + H(+) = 4-(beta-D-ribofuranosyl)phenol 5'-phosphate + CO2 + diphosphate; 4-aminobenzoate + 5-phospho-alpha-D-ribose 1-diphosphate + H(+) = 4-(beta-D-ribofuranosyl)aminobenzene 5'-phosphate + CO2 + diphosphate
- Dihydromethanopterin reductase (acceptor) (EC 1.5.99.15), 2 proteins: 5,6,7,8-tetrahydromethanopterin + A = 7,8-dihydromethanopterin + AH2
- Dihydroneopterin aldolase (EC 4.1.2.25), 2 proteins: 7,8-dihydroneopterin = 6-hydroxymethyl-7,8-dihydropterin + glycolaldehyde
- 6-hydroxymethyl-7,8-dihydropterin pyrophosphokinase (EC 2.7.6.3), 2 proteins: 6-hydroxymethyl-7,8-dihydropterin + ATP = (7,8-dihydropterin-6-yl)methyl diphosphate + AMP + H(+)
- 7,8-dihydropterin-6-methyl-4-(beta-D-ribofuranosyl)-aminobenzene-5'-phosphate synthase (EC 2.5.1.105), 1 protein: 4-(beta-D-ribofuranosyl)aminobenzene 5'-phosphate + (7,8-dihydropterin-6-yl)methyl diphosphate = N-[(7,8-dihydropterin-6-yl)methyl]-4-(beta-D-ribofuranosyl)aniline 5'-phosphate + diphosphate
- 7,8-dihydro-6-hydroxymethylpterin dimethyltransferase (EC 2.1.1.-), 1 protein
- L-sulfolactate dehydrogenase (EC 1.1.1.337), 1 protein: (2R)-3-sulfolactate + NAD(+) = 3-sulfopyruvate + NADH + H(+); (S)-2-hydroxyglutarate + NAD(+) = 2-oxoglutarate + NADH + H(+); (S)-malate + NAD(+) = oxaloacetate + NADH + H(+); (S)-lactate + NAD(+) = pyruvate + NADH + H(+); a (2S)-2-hydroxycarboxylate + NAD(+) = a 2-oxocarboxylate + NADH + H(+)
- Dihydroneopterin 2',3'-cyclic phosphate phosphodiesterase (EC 3.1.4.56), 1 protein: 7,8-dihydroneopterin 2',3'-cyclic phosphate + H2O = 7,8-dihydroneopterin 3'-phosphate + H(+); 7,8-dihydroneopterin 2',3'-cyclic phosphate + H2O = 7,8-dihydroneopterin 2'-phosphate + H(+)
- Dihydromethanopterin reductase (EC 1.5.1.47), 1 protein: 5,6,7,8-tetrahydromethanopterin + NAD(+) = 7,8-dihydromethanopterin + NADH + H(+); 5,6,7,8-tetrahydromethanopterin + NADP(+) = 7,8-dihydromethanopterin + NADPH + H(+)
- GTP cyclohydrolase MptA 1 (EC 3.5.4.39), 1 protein: GTP + H2O = 7,8-dihydroneopterin 2',3'-cyclic phosphate + formate + diphosphate + H(+)
- GTP cyclohydrolase MptA 2 (EC 3.5.4.39), 1 protein: GTP + H2O = 7,8-dihydroneopterin 2',3'-cyclic phosphate + formate + diphosphate + H(+)
